C1y-C1y:N4y+*-*+O1a:C1x+O2x-C1x+O2x
KEGG reaction class RC01021 (atom-type changes at the reaction centre, the different atoms and the matched atoms)

Substrate-product pairs
- dATP / Deoxyribose triphosphate
- dGTP / Deoxyribose triphosphate
- DNA adenine / Depurinated DNA
- Depurinated DNA / DNA containing guanine

Reactions
- dATP + Depurinated DNA <=> Deoxyribose triphosphate + DNA adenine (R03904)
- dGTP + Depurinated DNA <=> Deoxyribose triphosphate + DNA containing guanine (R07278)
